MNXR196898: cAATRP prenyltransferase

Reaction: diphosphate (MNXM11) + beta-cyclopiazonate (MNXM737228) = dimethylallyl diphosphate (MNXM132) + alpha-acetyl-gamma-(beta-indolyl)methyltetramate (MNXM1363694)
Mass and charge balanced.
Compounds:
- diphosphate (MNXM11; chebi:33019), HO7P2, charge -3, SMILES [H]OP(=O)([O-])OP(=O)([O-])[O-]
- beta-cyclopiazonate (MNXM737228; chebi:58067), C20H21N2O3, charge -1, SMILES CC(C)=CCC1=C2C(C[C@@H]3NC(=O)/C(=C(/C)[O-])C3=O)=CNC2=CC=C1
- dimethylallyl diphosphate (MNXM132; chebi:57623), C5H9O7P2, charge -3, SMILES CC(C)=CCOP(=O)([O-])OP(=O)([O-])[O-]
- alpha-acetyl-gamma-(beta-indolyl)methyltetramate (MNXM1363694; seedM:cpd33509), C15H13N2O3, charge -1, SMILES CC(=O)C1=C([O-])[C@H](CC2=CNC3=CC=CC=C23)NC1=O

The same reaction in each source database:
- ModelSEED rxn41499 (cAATRP prenyltransferase): DMAPP + alpha-acetyl-gamma-(beta-indolyl)methyltetramate = PPi + H+ + beta-Cyclopiazonate
